Curated chemical-gene interactions, Comparative Toxicogenomics Database
Organism: Mesocricetus auratus

The compound results in decreased activity of protein:
- NAT2 (PMID 16003948)

The compound results in decreased activity of protein modified form:
- NAT2 (PMID 16003948)

Compound: Methotrexate (MeSH D008727)
